Reaction: diphosphate (MNXM11) + ditrans,polycis-octaprenyl diphosphate (MNXM1371161) = ditrans,polycis-heptaprenyl diphosphate (MNXM1371140) + isopentenyl diphosphate (MNXM83)
Mass and charge balanced.

The same reaction in each source database:
- KEGG: di-trans,poly-cis-Heptaprenyl diphosphate + Isopentenyl diphosphate <=> di-trans,poly-cis-Octaprenyl diphosphate + Diphosphate

Names: ditrans,tetracis-heptaprenyl-diphosphate:isopentenyl-diphosphate heptaprenylcistransferase
EC numbers: 2.5.1.-
Source identifiers: KEGG R08751
MetaNetX MNXR196174
